Nedd4: innate immunity interactions
Curated in InnateDB. Organism: Mus musculus.

Eed physically associates with Nedd4 (physical association). coimmunoprecipitation, stem cell, embryo, PMID 24457600